nphs1 (ZFIN:ZDB-GENE-051102-1)
Organism: Danio rerio
Type: Gene Ontology causal activity model

Annotated activities:
- nphs1 acts causally upstream of or within glomerular filtration [mutant phenotype: PMID 25962121]
- nphs1 acts causally upstream of or within kidney development [mutant phenotype: PMID 16102746]
- nphs1 acts causally upstream of or within glial cell development [mutant phenotype: PMID 30924555]
- nphs1 acts causally upstream of or within skeletal muscle fiber development [mutant phenotype: PMID 19470472]
- nphs1 acts causally upstream of or within pronephric glomerulus development [genetic interaction: PMID 24337247]
- nphs1 acts causally upstream of or within retina development in camera-type eye [mutant phenotype: PMID 30924555]
- nphs1 has protein binding; input nphs2 [physical interaction: PMID 24337247]